Metampicillin
KEGG drug group DG00528

Class
Antibacterial
DG01710  beta-Lactam antibiotic
DG01713  Penicillin skeleton group
DG01480  Penicillin
DG01780  Extended spectrum penicillin

Members
D07234  Metampicillin (INN)
D08191  Metampicillin sodium

Comment
ATC code: J01CA14
